1,2-benzenediol:oxygen oxidoreductase
KEGG reaction R00031

Equation:
Oxygen + 2 L-Tyrosine <=> 2 3,4-Dihydroxy-L-phenylalanine

Compounds:
* Oxygen (C00007, O2)
* L-Tyrosine (C00082, C9H11NO3)
* 3,4-Dihydroxy-L-phenylalanine (C00355, C9H11NO4)

Substrate-product pairs:
* L-Tyrosine / 3,4-Dihydroxy-L-phenylalanine (RC00046)

Pathways:
* Tyrosine metabolism (map00350)
* Isoquinoline alkaloid biosynthesis (map00950)
* Metabolic pathways (map01100)
* Biosynthesis of secondary metabolites (map01110)

Enzymes:
* catechol oxidase (EC 1.10.3.1)
* tyrosinase (EC 1.14.18.1)

Orthologs:
* polyphenol oxidase (K00422)
